Organism: Pseudomonas aeruginosa PAO1
Location: Cytoplasmic
Specific function: carbon-nitrogen ligase activity, with glutamine as amido-N-donor

## Reactions
nicotinamide + H2O => ammonium + nicotinate
Monocarboxylic-Acid-Amides + Water => Monocarboxylates + Ammonium

## Gene Ontology
Function: carbon-nitrogen ligase activity, with glutamine as amido-N-donor

Protein: probable amidase (PA4342)